Target: PRKDC+XRCC5+XRCC6
Organism: Homo sapiens
Identifier: complex of P12956_P13010_P78527

Regulation collected from pathway and interaction resources:
1. ILF2+ILF3 complex activates PRKDC+XRCC5+XRCC6 [SIGNOR; PMID 9442054]
2. XRCC4 (DNA repair protein XRCC4) activates PRKDC+XRCC5+XRCC6 [SIGNOR; PMID 26774286]
3. Signalling regulators without a cited paper, each activates PRKDC+XRCC5+XRCC6: DNTT+PRKDC+XRCC5+XRCC6, POLL+PRKDC+XRCC5+XRCC6, POLM+PRKDC+XRCC5+XRCC6 [KEGG-MEDICUS]

Intercellular roles and location: intracellular